# DNA replication protein DnaC (dnaC, b4361, UniProt P0AEF0)

Organism: Escherichia coli K-12 MG1655
EC: 3.6.4.-
General function: DNA strand elongation involved in DNA replication
Specific function: This protein is required for chromosomal replication. It forms, in concert with DnaB protein and other prepriming proteins DnaT, N, N', N'' a prepriming protein complex on the specific site of the template DNA recognized by protein N'.

## Gene Ontology
Function: ATP binding; DNA replication; DNA replication, synthesis of RNA primer; DNA strand elongation involved in DNA replication; primosome complex; sequence-specific DNA binding